Organism: Mus musculus

Receptors in cell-cell communication lists:
- Fzd1 (Frizzled-1): listed by Baccin 2020, Cain 2020, CellTalkDB, ConnectomeDB2025, NicheNet v1, OmniPath ligrecextra, Skelly 2018; inferred from the human pair; predicted; stimulation; secreted ligand; curators' verdict: correct; PMID 20667980, 10557084, 28733458
- Fzd7 (Frizzled-7): listed by Baccin 2020, Cain 2020, CellTalkDB, ConnectomeDB2025, NicheNet v1, OmniPath ligrecextra, Skelly 2018; inferred from the human pair; predicted; stimulation; secreted ligand; curators' verdict: correct; PMID 18313787, 25892522, 28733458, 24032637, 21314951
- Fzd8 (Frizzled-8): listed by Baccin 2020, Cain 2020, CellTalkDB, ConnectomeDB2025, NicheNet v1, OmniPath ligrecextra, Skelly 2018; stimulation; secreted ligand; curators' verdict: not expressed; PMID 31036956, 20093360, 18528331, 15454084
- Ryk (Inactive tyrosine-protein kinase RYK): listed by Baccin 2020, Cain 2020, ConnectomeDB2025, LIANA mouse consensus, NicheNet v1, OmniPath ligrecextra, Skelly 2018; inferred from the human pair; stimulation; secreted ligand; curators' verdict: correct; PMID 16280981, 15454084
- Fzd5 (Frizzled-5): listed by Cain 2020, CellTalkDB, ConnectomeDB2025, NicheNet v1, OmniPath ligrecextra, Skelly 2018; inferred from the human pair; predicted; stimulation; PMID 20227380, 28733458, 32196115
- Lrp6 (Low-density lipoprotein receptor-related protein 6): listed by Baccin 2020, Cain 2020, CellTalkDB, ConnectomeDB2025, NicheNet v1, Skelly 2018; secreted ligand; curators' verdict: correct; PMID 31036956, 20093360, 30664649, 24506864, 19339249, 18606139, 18528331, 20713706, 33545636
- Ror2 (Tyrosine-protein kinase transmembrane receptor ROR2): listed by CellTalkDB, ConnectomeDB2025, LIANA mouse consensus, NicheNet v1; inferred from the human pair; predicted; PMID 15388793
- Fzd2 (Frizzled-2): listed by CellTalkDB, ConnectomeDB2025, NicheNet v1; inferred from the human pair; predicted; PMID 31907106, 28733458
- Fzd1+Lrp5: listed by CellChatDB v2, LIANA mouse consensus; WNT signalling; secreted signaling; KEGG: mmu04310; PMID 23209147
- Fzd1+Lrp6: listed by CellChatDB v2, LIANA mouse consensus; WNT signalling; secreted signaling; KEGG: mmu04310; PMID 23209147
- Fzd10+Lrp5: listed by CellChatDB v2, LIANA mouse consensus; WNT signalling; secreted signaling; KEGG: mmu04310; PMID 23209147
- Fzd10+Lrp6: listed by CellChatDB v2, LIANA mouse consensus; WNT signalling; secreted signaling; KEGG: mmu04310; PMID 23209147
- Fzd2+Lrp5: listed by CellChatDB v2, LIANA mouse consensus; WNT signalling; secreted signaling; KEGG: mmu04310; PMID 23209147
- Fzd2+Lrp6: listed by CellChatDB v2, LIANA mouse consensus; WNT signalling; secreted signaling; KEGG: mmu04310; PMID 23209147
- Fzd3 (Frizzled-3): listed by CellTalkDB, NicheNet v1; predicted; PMID 18212053
- Fzd3+Lrp5: listed by CellChatDB v2, LIANA mouse consensus; WNT signalling; secreted signaling; KEGG: mmu04310; PMID 23209147
- Fzd3+Lrp6: listed by CellChatDB v2, LIANA mouse consensus; WNT signalling; secreted signaling; KEGG: mmu04310; PMID 23209147
- Fzd4 (Frizzled-4): listed by ConnectomeDB2025, NicheNet v1; inferred from the human pair; predicted; PMID 28733458
- Fzd4+Lrp5: listed by CellChatDB v2, LIANA mouse consensus; WNT signalling; secreted signaling; KEGG: mmu04310; PMID 23209147
- Fzd4+Lrp6: listed by CellChatDB v2, LIANA mouse consensus; WNT signalling; secreted signaling; KEGG: mmu04310; PMID 23209147
- Fzd5+Lrp5: listed by CellChatDB v2, LIANA mouse consensus; WNT signalling; secreted signaling; KEGG: mmu04310; PMID 23209147
- Fzd5+Lrp6: listed by CellChatDB v2, LIANA mouse consensus; WNT signalling; secreted signaling; KEGG: mmu04310; PMID 23209147
- Fzd6+Lrp5: listed by CellChatDB v2, LIANA mouse consensus; WNT signalling; secreted signaling; KEGG: mmu04310; PMID 23209147
- Fzd6+Lrp6: listed by CellChatDB v2, LIANA mouse consensus; WNT signalling; secreted signaling; KEGG: mmu04310; PMID 23209147
- Fzd7+Lrp5: listed by CellChatDB v2, LIANA mouse consensus; WNT signalling; secreted signaling; KEGG: mmu04310; PMID 23209147
- Fzd7+Lrp6: listed by CellChatDB v2, LIANA mouse consensus; WNT signalling; secreted signaling; KEGG: mmu04310; PMID 23209147
- Fzd8+Lrp5: listed by CellChatDB v2, LIANA mouse consensus; WNT signalling; secreted signaling; KEGG: mmu04310; PMID 23209147
- Fzd8+Lrp6: listed by CellChatDB v2, LIANA mouse consensus; WNT signalling; secreted signaling; KEGG: mmu04310; PMID 23209147
- Fzd9+Lrp5: listed by CellChatDB v2, LIANA mouse consensus; WNT signalling; secreted signaling; KEGG: mmu04310; PMID 23209147
- Fzd9+Lrp6: listed by CellChatDB v2, LIANA mouse consensus; WNT signalling; secreted signaling; KEGG: mmu04310; PMID 23209147
- Lrp5 (Low-density lipoprotein receptor-related protein 5): listed by CellTalkDB, ConnectomeDB2025; inferred from the human pair; PMID 11719191, 33236989
- Ror1 (Inactive tyrosine-protein kinase transmembrane receptor ROR1): listed by CellTalkDB, NicheNet v1; predicted; PMID 21078818
- A0A0N4SUL9: listed by OmniPath ligrecextra; stimulation; PMID 18528331, 15578921
- Cdh2 (Cadherin-2): listed by NicheNet v1; predicted
- Dlg1 (MAGUK scaffold protein DLG1): listed by NicheNet v1; predicted
- Dlg4 (MAGUK scaffold protein DLG4): listed by NicheNet v1; predicted
- Egfr (Epidermal growth factor receptor): listed by CellTalkDB; PMID 17374561
- Frzb (Secreted frizzled-related protein 3): listed by NicheNet v1; predicted
- Fzd10 (Frizzled-10): listed by ConnectomeDB2025; inferred from the human pair; PMID 28733458
- Fzd6 (Frizzled-6): listed by CellTalkDB; PMID 19901330
- Lrp1 (Prolow-density lipoprotein receptor-related protein 1): listed by NicheNet v1; predicted
- Ptpro (Receptor-type tyrosine-protein phosphatase O): listed by NicheNet v1; predicted
- Sfrp1 (Secreted frizzled-related protein 1): listed by NicheNet v1; predicted
- Sfrp4 (Secreted frizzled-related sequence protein 4): listed by NicheNet v1; predicted
- Traf2 (TNF receptor-associated factor 2): listed by NicheNet v1; predicted

Ligand: Wnt3
Protein name: Proto-oncogene Wnt-3